Cpa1: innate immunity interactions
Curated in InnateDB. Organism: Mus musculus.

- KAT2B interacts with Cpa1 (physical association; Cpa1 dna). chromatin immunoprecipitation assays, pancreatic acinar cell, PMID 18834332